Hypothesized role of miR-142-5p and miR-365a-3p in CML signaling
Expression differences of miR-142-5p between treatment-naïve chronic myeloid leukemia patients responding and non-responding to imatinib therapy suggest a link to oncogenic ABL2, SRI, cKIT and MCL1 signaling pathways critical for development of therapy resistance. Theresa Klümper, et al. Exp Hematol Oncol. 2020;9:26. PMC7519530, Fig. 6

Hypothesized role of miR-142-5p and miR-365a-3p in CML signaling. Schematic representation of the hypothesized effect of miR-142-5p and miR-365a-3p (indicated by red boxes) on CML linked pathways by targeting ABL2, cKIT, MCL1 and SRI (indicated by red circles). Ligands as EGFR, FGFR, PDGFR and SCF bind to cKIT and activate downstream signaling cascades, including RAS/RAF/MEK/ERK, PI3K/AKT and JAK2 [–]. In the RAS/RAF/MEK/ERK pathway [], the GRB2/SOS complex activates a phosphorylation cascade that regulate proliferation and apoptosis[]. PI3K/AKT pathway (2) is activated e.g. by growth factors and stimulates PI3K, mediating the conversion of PIP2 to PIP3. PIP3 translocates AKT to plasma membrane, where AKT regulates numerous proteins associated with proliferation, metabolism, apoptosis, including NFκB inducing inflammatory cytokines like IL-6[, ]. IL-6 activates the JAK/STAT pathway (3) where STAT translocates to nucleus, stimulating transcription of genes linked to cell proliferation, differentiation, survival and immune function as VEGF and BCL-2-family members like MCL1[]. Upregulation of cKIT due to decreased miR-142-5p and miR-365a-3p expression might result in augmented proliferation, differentiation and survival. Downregulation of miR-142-5p might lead to upregulation of MCL1, facilitating cell survival. Both ABL1 and ABL2 stimulate RAC, Cortactin/N-WASP and WAVE/ABI1 (4) promoting migration and invasion through lamellipodia protrusion and actin/myosin filament contraction[]. Downregulation of miR-142-5p would support metastasis through upregulation of ABL2. Sorcin regulates JAK/STAT, RAS/RAF/MEK/ERK, PI3K/AKT pathways and MMP expression, hence downregulation of miR-142-5p might increase sorcin and promote proliferation, differentiation, cell motility and survival[, , ]. Selection of miRNAs known to be linked to CML are illustrated in dashed boxes. MiR-29b-3p, miR-30a-5p, miR-30e-5p, miR-203-3p, miR-320a-3p, miR-424-5p, miR-451a and miR-23a-3p target BCR/ABL1, while miR-23a-3p, let-7b-5p and miR-130a-3p inhibit RAS [, , ]. MiR-130a-3p furthermore regulates BCL-2 and MCL1 expression []. Besides inhibiting BCL-2, miR-17/92 targets JAK2/STAT5 []. MiR-146a-5p and miR-150-5p contribute to CML carcinogenesis by upregulating MMPs []. Full gene names listed in Additional file : Table S3

Candidate Homo sapiens genes, from OCR of the figure and alias matching: ABL2, GRB2, SRI, BAX, CASP9, MTOR, BAD, MCL1
